PTPN6 (Homo sapiens): relations recorded in HumanCyc
These relations were computed from reaction records, so a cited paper may support only one of the underlying steps.

PTPN6 catalyses a step that precedes the step catalysed by SELENOO [PMID 30270044]; TPST1 [PMID 9501187]; TPST2.